Impacts of MicroRNAs Induced by the Gut Microbiome on Regulating the Development of Colorectal Cancer
Impacts of MicroRNAs Induced by the Gut Microbiome on Regulating the Development of Colorectal Cancer. Juan Xing, et al. Front Cell Infect Microbiol. 2022;12:804689. PMC9047021, F2

F. nucleatum promotes cell proliferation by upregulating miR-21 and induces chemoresistance in CRC patients by downregulating miR-4802 and miR-18a*. F. nucleatum initially recognizes TLR4/MYD88 signaling pathway and activates the key downstream effector NF-κB. NF-κB can bind to the promoter region of miR-21 and upregulate miR-21 expression, resulting in the subsequent downregulation of the downstream target gene RASA1. The partial functional loss of RASA1 can activate the GTPase activity of RAS, triggering the RAS-RAF-MEK-ERK (RAS-MAPK) signaling pathway. MAPK signaling pathway plays an important part in increasing cell proliferation, eventually leading to tumorigenesis. Furthermore, in the F. nucleatum–mediated chemoresistance of CRC cells, miR-4802 and miR-18a*, which are both dependent on the TLR4 and MYD88 signaling pathways, are significantly downregulated. The selective loss of miR-4802 and miR-18a* induces the upregulation of ATG7 and ULK1, respectively, which are members of autophagy signaling elements. Therefore, when these F. nucleatum–infected CRC cells are treated with chemotherapy agents, the autophagy pathway will be activated and consequently promote chemoresistance via suppressing cell apoptosis.

Candidate Homo sapiens genes, from OCR of the figure and alias matching: ATG7, TLR4, MYD88, ULK1, RASA1
